# ydeP

Organism: Escherichia coli K-12 MG1655
Source: RegulonDB 14.5
Location: 1584207-1586486, reverse strand
Promoter sequences: the transcription start is the capital letter

Genes in order:
1. ydeP (b1501): putative oxidoreductase YdeP

Transcription units:
- ydeP, from promoter ydePp (sigma70), start -178 from ydeP, sequence gcgcacaattgaagccagagtcttattttttatattgaaaaatatgttaatttaaacactAtgagagatgatgcttaactt; activated by RcsB-phosphorylated, NarL-phosphorylated, UvrY-phosphorylated, EvgA-phosphorylated; repressed by PhoP-phosphorylated, NagC, H-NS, NarP-phosphorylated. Unrated evidence, PMID 12694615, 26010043, 21571995.
